IMP biosynthesis via de novo pathway in Salmonella dublin (strain CT_02021853)

Class: Purine metabolism

Sub-pathway: 5-amino-1-(5-phospho-D-ribosyl)imidazole-4-carboxamide from 5-amino-1-(5-phospho-D-ribosyl)imidazole-4-carboxylate
Step 1 of 2: Phosphoribosylaminoimidazole-succinocarboxamide synthase, gene purC (SeD_A2853), UniProt B5FQH7, EC 6.3.2.6
  5-amino-1-(5-phospho-D-ribosyl)imidazole-4-carboxylate + L-aspartate + ATP = (2S)-2-[5-amino-1-(5-phospho-beta-D-ribosyl)imidazole-4-carboxamido]succinate + ADP + phosphate + 2 H(+) [RHEA:22628]
  Evidence for the pathway: by sequence model

Sub-pathway: 5-formamido-1-(5-phospho-D-ribosyl)imidazole-4-carboxamide from 5-amino-1-(5-phospho-D-ribosyl)imidazole-4-carboxamide (10-formyl THF route)
Step 1 of 1: Bifunctional purine biosynthesis protein PurH, gene purH (SeD_A4583), UniProt B5FQM1, EC 2.1.2.3, 3.5.4.10
  (6R)-10-formyltetrahydrofolate + 5-amino-1-(5-phospho-beta-D-ribosyl)imidazole-4-carboxamide = 5-formamido-1-(5-phospho-D-ribosyl)imidazole-4-carboxamide + (6S)-5,6,7,8-tetrahydrofolate [RHEA:22192]
  IMP + H2O = 5-formamido-1-(5-phospho-D-ribosyl)imidazole-4-carboxamide [RHEA:18445]
  Evidence for the pathway: by sequence model

Sub-pathway: IMP from 5-formamido-1-(5-phospho-D-ribosyl)imidazole-4-carboxamide
Step 1 of 1: Bifunctional purine biosynthesis protein PurH, gene purH (SeD_A4583), UniProt B5FQM1, EC 2.1.2.3, 3.5.4.10
  (6R)-10-formyltetrahydrofolate + 5-amino-1-(5-phospho-beta-D-ribosyl)imidazole-4-carboxamide = 5-formamido-1-(5-phospho-D-ribosyl)imidazole-4-carboxamide + (6S)-5,6,7,8-tetrahydrofolate [RHEA:22192]
  IMP + H2O = 5-formamido-1-(5-phospho-D-ribosyl)imidazole-4-carboxamide [RHEA:18445]
  Evidence for the pathway: by sequence model

Sub-pathway: N(2)-formyl-N(1)-(5-phospho-D-ribosyl)glycinamide from N(1)-(5-phospho-D-ribosyl)glycinamide (formate route)
Step 1 of 1: Formate-dependent phosphoribosylglycinamide formyltransferase, gene purT (SeD_A1366), UniProt B5FSQ0, EC 6.3.1.21
  N(1)-(5-phospho-beta-D-ribosyl)glycinamide + formate + ATP => N(2)-formyl-N(1)-(5-phospho-beta-D-ribosyl)glycinamide + ADP + phosphate + H(+) [RHEA:24829]
  Function: Involved in the de novo purine biosynthesis. Catalyzes the transfer of formate to 5-phospho-ribosyl-glycinamide (GAR), producing 5-phospho-ribosyl-N-formylglycinamide (FGAR). Formate is provided by PurU via hydrolysis of 10-formyl-tetrahydrofolate.
  Evidence for the pathway: by sequence model

Sub-pathway: 5-amino-1-(5-phospho-D-ribosyl)imidazole from N(2)-formyl-N(1)-(5-phospho-D-ribosyl)glycinamide
Step 2 of 2: Phosphoribosylformylglycinamidine cyclo-ligase, gene purM (SeD_A2868), UniProt B5FQJ2, EC 6.3.3.1
  2-formamido-N(1)-(5-O-phospho-beta-D-ribosyl)acetamidine + ATP = 5-amino-1-(5-phospho-beta-D-ribosyl)imidazole + ADP + phosphate + H(+) [RHEA:23032]
  Location: Cytoplasm
  Evidence for the pathway: by sequence model
